Equation: UDP-N-acetyl-alpha-D-glucosamine + UDP-alpha-D-galactose = UDP-N-acetyl-6-(alpha-D-galactose-1-phospho)-alpha-D-glucosamine + UMP + H(+)
Left side:
- UDP-N-acetyl-alpha-D-glucosamine [UDP-N-acetyl-α-D-glucosamine(2−)]: CHEBI:57705; formula C17H25N3O17P2, charge -2; SMILES CC(=O)N[C@H]1[C@@H](OP(=O)([O-])OP(=O)([O-])OC[C@H]2O[C@@H](n3ccc(=O)[nH]c3=O)[C@H](O)[C@@H]2O)O[C@H](CO)[C@@H](O)[C@@H]1O
- UDP-alpha-D-galactose [UDP-α-D-galactose(2−)]: CHEBI:66914; formula C15H22N2O17P2, charge -2; SMILES O=c1ccn([C@@H]2O[C@H](COP(=O)([O-])OP(=O)([O-])O[C@H]3O[C@H](CO)[C@H](O)[C@H](O)[C@H]3O)[C@@H](O)[C@H]2O)c(=O)[nH]1
Right side:
- UDP-N-acetyl-6-(alpha-D-galactose-1-phospho)-alpha-D-glucosamine [UDP-N-acetyl-6-(α-D-galactose-1-phosphonato)-α-D-glucosamine(3−)]: CHEBI:68560; formula C23H35N3O25P3, charge -3; SMILES CC(=O)N[C@H]1[C@@H](OP(=O)([O-])OP(=O)([O-])OC[C@H]2O[C@@H](n3ccc(=O)[nH]c3=O)[C@H](O)[C@@H]2O)O[C@H](COP(=O)([O-])O[C@H]2O[C@H](CO)[C@H](O)[C@H](O)[C@H]2O)[C@@H](O)[C@@H]1O
- UMP [uridine 5'-monophosphate(2−)]: CHEBI:57865; formula C9H11N2O9P, charge -2; SMILES O=c1ccn([C@@H]2O[C@H](COP(=O)([O-])[O-])[C@@H](O)[C@H]2O)c(=O)[nH]1
- H(+) [hydron]: CHEBI:15378; formula H, charge 1; SMILES [H+]
Reaction SMILES (left to right): CC(=O)N[C@H]1[C@@H](OP(=O)([O-])OP(=O)([O-])OC[C@H]2O[C@@H](N3C=CC(=O)NC3=O)[C@H](O)[C@@H]2O)O[C@H](CO)[C@@H](O)[C@@H]1O.O=C1C=CN([C@@H]2O[C@H](COP(=O)([O-])OP(=O)([O-])O[C@H]3O[C@H](CO)[C@H](O)[C@H](O)[C@H]3O)[C@@H](O)[C@H]2O)C(=O)N1>>CC(=O)N[C@H]1[C@@H](OP(=O)([O-])OP(=O)([O-])OC[C@H]2O[C@@H](N3C=CC(=O)NC3=O)[C@H](O)[C@@H]2O)O[C@H](COP(=O)([O-])O[C@H]2O[C@H](CO)[C@H](O)[C@H](O)[C@H]2O)[C@@H](O)[C@@H]1O.O=C1C=CN([C@@H]2O[C@H](COP(=O)([O-])[O-])[C@@H](O)[C@H]2O)C(=O)N1.[H+]
Status: approved, chemically balanced.

Literature: PMID:6130977

Enzyme classification: EC 2.7.8.18, UDP-galactose--UDP-N-acetylglucosamine galactose phosphotransferase
Gene Ontology function: GO:0047357 UDP-galactose-UDP-N-acetylglucosamine galactose phosphotransferase activity
Cross-references: MetaCyc 2.7.8.18-RXN; KEGG R00504
Rhea entry RHEA:22440.
